# Guanine nucleotide binding protein-like 2 (Nucleolar) (gene GNL2, UniProt Q2YDL0, BMDBP02187)

Organism: Bos taurus
Type: enzyme
General function: Involved in GTP binding
Specific function: GTPase that associates with pre-60S ribosomal subunits in the nucleolus and is required for their nuclear export and maturation.

## Associated metabolites
Guanine